A compound

[Properties]
Formula: C26H44O
Exact mass: 372.3392
Mol weight: 372.627

Name of this compound: A-Nor-5alpha-cholestan-2-one
KEGG compound C15292

[Cross-references]
PubChem: 17396289
ChEBI: 79794
NIKKAJI: J127.307H
